Candidate Homo sapiens genes, from OCR of the figure and alias matching: NNMT, ACMSD, NAMPT, QPRT, NAPRT

Caption: Schematic representation of de novo and salvage pathways for NAD+ biosynthesis. The figure summarizes the key features of both the de novo pathway, whereby l-tryptophan (Trp) is metabolized to NAD+, and the salvage pathway, whereby NAD+ is synthesized from the NAD+ precursors nicotinic acid (NA), nicotinamide (Nam) riboside (NR), and Nam. The de novo biosynthesis of NAD+ starts from Trp, which is enzymatically converted in a series of reactions to quinolinic acid (QA). QA is converted by quinolinate phosphoribosyltransferase (QPRT) to NA mononucleotide (NaMN), which is then converted to NA adenine dinucleotide (NaAD) by Nam mononucleotide (NMN) adenylyltransferase (NMNAT) enzymes. NAD synthase (NADS) generates NAD+ by the amidation of NaAD. In the salvage pathway, NMN is synthesized from Nam by the rate-limiting enzyme, Nam phosphoribosyltransferase (NAMPT). NMN is also synthesized from NR via phosphorylation by NR kinase (NRK). NMN is converted into NAD+ by NMNATs. NA, the other substrate of the NAD+ salvage pathway, is converted by NA phosphoribosyltransferase (NAPRT) to NaMN, which is then converted into NaAD by NMNATs and lastly into NAD by NADS. Multiple enzymes break down NAD+ to produce Nam and ADP-ribosyl moiety, including silent information regulator-2-like enzymes (sirtuins) and poly(ADP-ribose) polymerase 1 and 2 (PARP-1/2). NMN is a substrate of ectoenzyme CD73, with generation of NR. 3-HAO, 3-hydroxyanthranilate-3,4-dioxygenase; ACMS, α-amino-β-carboxymuconate-ε-semialdehyde; ACMSD, ACMS decarboxylase; AMS, aminomuconic semialdehyde; IDO, indoleamine 2,3-deoxygenase; KAT, kynurenine aminotransferase; KMO, kynurenine 3-monooxygenase; MNA, 1-methylnicotinamide; NNMT, nicotinamide N-methyltransferase; TCA, tricarboxylic acid cycle; TDO, tryptophan-2,3-dioxygenase.
Paper: Role of endothelial NAD+ deficiency in age-related vascular dysfunction. Anna Csiszar, et al. Am J Physiol Heart Circ Physiol. 2019 Jun 1;316(6):H1253-H1266. PMC6620681, F1
Pathway figure: De novo and salvage pathways for NAD+ biosynthesis
